Citric Acid Cycle in Escherichia coli SE15
Subsystem of iECSF_1327, a genome-scale metabolic model of Escherichia coli SE15. It holds 14 reactions and 21 genes.

1. Fumarate reductase (FRD3), EC 1.3.99.1
   2-Demethylmenaquinol 8 + Fumarate => 2-Demethylmenaquinone 8 + Succinate  (cytosol)
   Genes: ECSF_4041 and ECSF_4042 and ECSF_4043 and ECSF_4044
   MetaNetX MNXR99639

2. Succinyl-CoA synthetase (ADP-forming) (SUCOAS), EC 6.2.1.5
   ATP + Coenzyme A + Succinate <=> ADP + Phosphate + Succinyl-CoA  (cytosol)
   Genes: ECSF_0660 and ECSF_0661
   Rhea 17664, 17663; KEGG R00405; MetaNetX MNXR104635

3. Fumarase (FUM), EC 4.2.1.2
   Fumarate + H2O <=> L-Malate  (cytosol)
   Genes: ECSF_1473 or ECSF_1472
   Rhea 12463, 12461; KEGG R01082; MetaNetX MNXR99705

4. Malate dehydrogenase (MDH), EC 1.1.1.37, 1.1.1.299
   L-Malate + Nicotinamide adenine dinucleotide <=> H+ + Nicotinamide adenine dinucleotide - reduced + Oxaloacetate  (cytosol)
   Genes: ECSF_3060
   Rhea 21432, 21433; KEGG R00342; MetaNetX MNXR101439

5. Citrate synthase (CS), EC 2.3.3.16, 2.3.3.1, 2.3.3.3
   Acetyl-CoA + H2O + Oxaloacetate => Citrate + Coenzyme A + H+  (cytosol)
   Genes: ECSF_0653
   Rhea 16847, 16846; KEGG R00351; MetaNetX MNXR96920

6. Aconitase (half-reaction A, Citrate hydro-lyase) (ACONTa), EC 4.2.1.3
   Citrate <=> Cis-Aconitate + H2O  (cytosol)
   Genes: ECSF_0131 or ECSF_1258
   Rhea 10230, 10229; KEGG R01325; MetaNetX MNXR95386

7. Aconitase (half-reaction B, Isocitrate hydro-lyase) (ACONTb), EC 4.2.1.3
   Cis-Aconitate + H2O <=> Isocitrate  (cytosol)
   Genes: ECSF_0131 or ECSF_1258
   Rhea 22145, 22144; KEGG R01900; MetaNetX MNXR95387

8. Isocitrate dehydrogenase (NADP) (ICDHyr), EC 1.1.1.42
   Isocitrate + Nicotinamide adenine dinucleotide phosphate <=> 2-Oxoglutarate + CO2 + Nicotinamide adenine dinucleotide phosphate - reduced  (cytosol)
   Genes: ECSF_1036
   Rhea 19629, 19630; KEGG R00267; MetaNetX MNXR100781

9. 2-Oxogluterate dehydrogenase (AKGDH), EC 1.2.1.52, 2.3.1.61, 1.8.1.4, 1.2.4.2
   2-Oxoglutarate + Coenzyme A + Nicotinamide adenine dinucleotide => CO2 + Nicotinamide adenine dinucleotide - reduced + Succinyl-CoA  (cytosol)
   Genes: ECSF_0129 and ECSF_0658 and ECSF_0659
   Rhea 27789, 27788; KEGG R08549; MetaNetX MNXR95655

10. Citrate lyase (CITL), EC 4.1.3.6
   Citrate => Acetate + Oxaloacetate  (cytosol)
   Genes: (ECSF_0555 and ECSF_0556 and ECSF_0557) and ECSF_0554
   Rhea 10763, 10762; KEGG R00362; MetaNetX MNXR96731

11. Malate oxidase (MOX), EC 1.1.5.4
   L-Malate + O2 <=> Hydrogen peroxide + Oxaloacetate  (cytosol)
   Rhea 10513, 10512; KEGG R00360; MetaNetX MNXR101715

12. Malate dehydrogenase (ubiquinone 8 as acceptor) (MDH2)
   L-Malate + Ubiquinone-8 => Oxaloacetate + Ubiquinol-8  (cytosol)
   Genes: ECSF_2092
   Rhea 29084, 29086; MetaNetX MNXR101440

13. Malate dehydrogenase (menaquinone 8 as acceptor) (MDH3)
   L-Malate + Menaquinone 8 => Menaquinol 8 + Oxaloacetate  (cytosol)
   Genes: ECSF_2092
   Rhea 29090, 29089; MetaNetX MNXR101441

14. Fumarate reductase (FRD2)
   Fumarate + Menaquinol 8 => Menaquinone 8 + Succinate  (cytosol)
   Genes: ECSF_4041 and ECSF_4042 and ECSF_4043 and ECSF_4044
   Rhea 29216, 29215; MetaNetX MNXR99637

Genes: ECSF_0131, ECSF_1258, ECSF_0129, ECSF_0658, ECSF_0659, ECSF_0555, ECSF_0556, ECSF_0557, ECSF_0554, ECSF_0653, ECSF_4041, ECSF_4042, ECSF_4043, ECSF_4044, ECSF_1473, ECSF_1472, ECSF_1036, ECSF_3060, ECSF_2092, ECSF_0660, ECSF_0661